Organism: Zymomonas mobilis subsp. mobilis (strain ATCC 31821 / ZM4 / CP4)

Sub-pathway: L-glutamate and succinate from L-arginine
Step 2 of 5: N-succinylarginine dihydrolase, gene astB (ZMO1172), UniProt Q5NNB4, EC 3.5.3.23
  N(2)-succinyl-L-arginine + 2 H2O + 2 H(+) = N(2)-succinyl-L-ornithine + 2 NH4(+) + CO2 [RHEA:19533]
  Function: Catalyzes the hydrolysis of N(2)-succinylarginine into N(2)-succinylornithine, ammonia and CO(2).
  Evidence for the pathway: by sequence model

Pathway: L-arginine degradation via AST pathway (amino-acid degradation) in Zymomonas mobilis subsp. mobilis (strain ATCC 31821 / ZM4 / CP4).
